MNXR130187: NADH peroxidase

Reaction: 3-Pyridinealdehyde-NAD + 2 H2O = 3-Pyridinealdehyde-NADH + H2O2
Not balanced or not checked.
EC numbers: 1.11.1.1 (NADH peroxidase)

The same reaction in each source database:
- SABIO-RK 10967: H+ + H2O2 + 3-Pyridinealdehyde-NADH = 2 H2O + 3-Pyridinealdehyde-NAD+
